Uty (MGI:MGI:894810)
Organism: Mus musculus
Type: Gene Ontology causal activity model

Annotated activities:
- Uty has RNA polymerase II cis-regulatory region sequence-specific DNA binding [PMID 22949634]
- Uty has histone H3K36 demethylase activity [PMID 22192413]
- Uty acts causally upstream of or within regulation of gene expression [PMID 23028370]
- Uty acts causally upstream of or within embryonic organ development [PMID 23028370]
- Uty acts causally upstream of or within heart development [PMID 22192413]
- Uty acts causally upstream of or within heart morphogenesis [PMID 23028370]
- Uty acts causally upstream of or within establishment of protein localization [PMID 22192413]
- Uty acts causally upstream of or within heterochromatin formation [PMID 22192413]
- Uty acts causally upstream of or within in utero embryonic development [PMID 22192413]
- Uty acts causally upstream of or within cardiac muscle cell contraction [PMID 22192413]
- Uty has protein binding; input Nkx2-5 [PMID 23028370]
- Uty has protein binding; input Rbbp5 [PMID 23028370]
- Uty has protein binding; input Kdm6a [PMID 23028370]
- Uty has protein binding; input Tbx5 [PMID 23028370]
- Uty has protein binding; input Gata4 [PMID 22192413]
- Uty has protein binding; input Smarca4 [PMID 22192413]
- Uty has protein binding; input Srf [PMID 22192413]
Other statements:
- Uty (part of protein-containing complex) [PMID 23028370]